oligofructose
Homo sapiens, Comparative Toxicogenomics Database, MeSH C120489

Interactions in context:
- [Inulin metabolite co-treated with oligofructose metabolite] results in increased activity of CAT protein (PMID 23225440)
- [Inulin metabolite co-treated with oligofructose metabolite] results in increased expression of GSTA4 mRNA (PMID 23225440)

Effects on cell and tissue processes:
- [Inulin deficiency co-treated with oligofructose deficiency] inhibits the reaction [Hydrogen Peroxide results in increased cellular response to DNA damage stimulus], in HT29 Cells (PMID 23225440)
- [Inulin deficiency co-treated with oligofructose deficiency] inhibits the reaction [Hydrogen Peroxide results in increased cellular response to DNA damage stimulus], in Epithelium, Cell Line, Tumor (PMID 23225440)
